Curated chemical-gene interactions, Comparative Toxicogenomics Database
Organism: Homo sapiens

Effects on cell and tissue processes:
- [epigallocatechin gallate affects regulation of cellular metabolic process] which results in increased abundance of the compound, in HT29 Cells (PMID 32512070)

Compound: Anisoles (MeSH D000840)
